Therapeutic targeting of the Hippo pathway
Hippo Pathway in Organ Size Control, Tissue Homeostasis, and Cancer. Fa-Xing Yu, et al. Cell. ;163(4):811-828. PMC4638384, F4

Therapeutic targeting of the Hippo pathway. (A) Potential roles of YAP/TAZ activity in tissue development and diseases. A confined window of YAP/TAZ activity is required for normal tissue development and homeostasis. (B) Strategies for targeting YAP/TAZ activity. Inhibitors for MST1/2, MAP4K4, and LATS1/2 can activate YAP/TAZ. YAP/TAZ-TEAD interaction may be disrupted by small molecules directly (Verteporfin) or AMPK activators (Metformin). Small molecules inhibiting Rho family GTPases or ROCK can indirectly activate LATS1/2, leading to YAP/TAZ inhibition.

Automatic matches of the figure's words to Homo sapiens gene names (unchecked): MST1, SAV1, RHO, LATS1, LATS2, TEAD1, TEAD2, TEAD4, TEAD3
